# BNC375
Type: synthetic organic

Targets:
- nicotinic acetylcholine receptor α7 subunit [Chrna7] (allosteric modulator, positive, selective; pEC50 5.7; rat; PMID 31097995)
- nicotinic acetylcholine receptor α7 subunit [CHRNA7] (allosteric modulator, positive, selective; pEC50 5.6; human; PMID 32094294)